CellML model, repository biosimulations/biosimulations-physiome: Modelling The Effect Of Intracellular Ca2+ On Sinoatrial Node Action Potentials, 2001

This model is valid CellML. However the model will not run in either OpenCell or COR and the model requires further curation.
ABSTRACT: The possible effects of intracellular Ca2+ on the pacemaker of the heart, the sinoatrial node, are reviewed. In mammalian sinoatrial node, reduction or abolition of the intracellular Ca2+ transient by ryanodine, sarcoplasmic reticulum Ca2+ pump block or 1,2-bis(2-aminophenoxy)ethane-N, N, N', N'-tetraacetic acid (BAPTA) reduces the spontaneous rate by 21-32%, whereas in amphibian sinus venosus it abolishes spontaneous activity. In rabbit sinoatrial node, ryanodine/BAPTA reduces the T-type Ca2+ current (iCa,T), perhaps slows inactivation of the L-type Ca2+ current (iCa,L), reduces the inward Na+-Ca2+ exchange current (iNaCa), and reduces the rapid and slow delayed rectifier K+ currents (iK,r and iK,s, respectively). Other evidence shows that a reduction of intracellular Ca2+ inhibits the hyperpolarization-activated current (if). These putative intracellular Ca2+-dependent changes in ionic currents have been incorporated into different models of rabbit sinoatrial node action potentials. In the models, block of the Ca2+ transient reduced the spontaneous rate by 24 and 26% in the central and peripheral models of Zhang and others, 13% in the Oxsoft model (Noble et al.), 9% in the model of Wilders and others, and 41% in the model of Demir and others. In all models, the reduction in rate was not primarily the result of the decrease in iNaCa, but instead the combination of all changes in ionic currents.
The original paper reference is cited below:
Control of the pacemaker activity of the sinoatrial node by intracellular Ca2+. Experiments and modelling, M.R. Boyett, H. Zhang, A. Garny and A.V. Holden, 2001, Phil. Trans. R. Soc. Lond. A., 359, 1091-1110. (note there is no PubMed ID for this publication).

Component membrane
  values: dCell = 0, V = -39.0136 millivolt, R = 8314 millijoule per mole kelvin, T = 310 kelvin, F = 96845 coulomb per mole, CmCentre = 2e-05 microF, CmPeriphery = 6.5e-05 microF
  FCell = 1.07 * (3 * dCell - 0.1) / (3 * (1 + 0.7745 * exp((-(3 * dCell - 2.05)) / 0.295)))
  Cm = CmCentre + FCell * (CmPeriphery - CmCentre)
  d(V)/dtime = (-1) / Cm * (i_Na + i_Ca_L + i_Ca_T + i_to + i_sus + i_K_r + i_K_s + i_f_Na + i_f_K + i_b_Na + i_b_Ca + i_b_K + i_NaCa + i_p + i_Ca_P)
Component sodium_current
  values: g_Na_Centre = 0 microlitre per second, g_Na_Periphery = 1.2e-06 microlitre per second
  g_Na = g_Na_Centre + FCell * (g_Na_Periphery - g_Na_Centre)
  i_Na = g_Na * m^3 * h * Na_o * F^2 / (R * T) * (exp((V - E_Na) * F / (R * T)) - 1) / (exp(V * F / (R * T)) - 1) * V
Component sodium_current_m_gate
  values: m = 0.0923617
  d(m)/dtime = (m_infinity - m) / tau_m
  m_infinity = (1 / (1 + exp((-V) / 5.46)))^(1 / 3)
  tau_m = 0.0006247 / (0.832 * exp((-0.335) * (V + 56.7)) + 0.627 * exp(0.082 * (V + 65.01))) + 4e-05
Component sodium_current_h_gate
  values: h1 = 0.0159054, h2 = 0.0144522
  F_Na = 0.0952 * exp((-0.063) * (V + 34.4)) / (1 + 1.66 * exp((-0.225) * (V + 63.7))) + 0.0869
  h = (1 - F_Na) * h1 + F_Na * h2
  d(h1)/dtime = (h1_infinity - h1) / tau_h1
  d(h2)/dtime = (h2_infinity - h2) / tau_h2
  h1_infinity = 1 / (1 + exp((V + 66.1) / 6.4))
  h2_infinity = h1_infinity
  tau_h1 = 3.717e-06 * exp((-0.2815) * (V + 17.11)) / (1 + 0.003732 * exp((-0.3426) * (V + 37.76))) + 0.0005977
  tau_h2 = 3.186e-08 * exp((-0.6219) * (V + 18.8)) / (1 + 7.189e-05 * exp((-0.6683) * (V + 34.07))) + 0.003556
Component L_type_Ca_channel
  values: g_Ca_L_Centre = 0.0058 microS, g_Ca_L_Periphery = 0.0659 microS, E_Ca_L = 46.4 millivolt
  g_Ca_L = g_Ca_L_Centre + FCell * (g_Ca_L_Periphery - g_Ca_L_Centre)
  i_Ca_L = g_Ca_L * (f_L * d_L + 0.006 / (1 + exp((-(V + 14.1)) / 6))) * (V - E_Ca_L)
Component L_type_Ca_channel_d_gate
  values: d_L = 0.048049
  d(d_L)/dtime = (d_L_infinity - d_L) / tau_d_L
  alpha_d_L = (-28.38) * (V + 35) / (exp((-(V + 35)) / 2.5) - 1) - 84.9 * V / (exp((-0.208) * V) - 1)
  beta_d_L = 11.42 * (V - 5) / (exp(0.4 * (V - 5)) - 1)
  tau_d_L = 2 / (alpha_d_L + beta_d_L)
  d_L_infinity = 1 / (1 + exp((-(V + 23.1)) / 6))
Component L_type_Ca_channel_f_gate
  values: f_L = 0.487798
  d(f_L)/dtime = (f_L_infinity - f_L) / tau_f_L
  alpha_f_L = 3.12 * (V + 28) / (exp((V + 28) / 4) - 1)
  beta_f_L = 25 / (1 + exp((-(V + 28)) / 4))
  tau_f_L = 1 / (alpha_f_L + beta_f_L)
  f_L_infinity = 1 / (1 + exp((V + 45) / 5))
Component T_type_Ca_channel
  values: g_Ca_T_Centre = 0.0043 microS, g_Ca_T_Periphery = 0.0139 microS, E_Ca_T = 45 millivolt
  g_Ca_T = g_Ca_T_Centre + FCell * (g_Ca_T_Periphery - g_Ca_T_Centre)
  i_Ca_T = g_Ca_T * d_T * f_T * (V - E_Ca_T)
Component T_type_Ca_channel_d_gate
  values: d_T = 0.42074
  d(d_T)/dtime = (d_T_infinity - d_T) / tau_d_T
  alpha_d_T = 1068 * exp((V + 26.3) / 30)
  beta_d_T = 1068 * exp((-(V + 26.3)) / 30)
  tau_d_T = 1 / (alpha_d_T + beta_d_T)
  d_T_infinity = 1 / (1 + exp((-(V + 37)) / 6.8))
Component T_type_Ca_channel_f_gate
  values: f_T = 0.0389684
  d(f_T)/dtime = (f_T_infinity - f_T) / tau_f_T
  alpha_f_T = 15.3 * exp((-(V + 71.7)) / 83.3)
  beta_f_T = 15 * exp((V + 71.7) / 15.38)
  tau_f_T = 1 / (alpha_f_T + beta_f_T)
  f_T_infinity = 1 / (1 + exp((V + 71) / 9))
Component four_AP_sensitive_currents
  values: g_to_Centre = 0.00491 microS, g_to_Periphery = 0.03649 microS, g_sus_Centre = 6.65e-05 microS, g_sus_Periphery = 0.0114 microS
  g_to = g_to_Centre + FCell * (g_to_Periphery - g_to_Centre)
  g_sus = g_sus_Centre + FCell * (g_sus_Periphery - g_sus_Centre)
  i_to = g_to * q * r * (V - E_K)
  i_sus = g_sus * r * (V - E_K)
Component four_AP_sensitive_currents_q_gate
  values: q = 0.297605
  d(q)/dtime = (q_infinity - q) / tau_q
  q_infinity = 1 / (1 + exp((V + 59.37) / 13.1))
  tau_q = 0.0101 + 0.06517 / (0.57 * exp((-0.08) * (V + 49))) + 2.4e-05 * exp(0.1 * (V + 50.93))
Component four_AP_sensitive_currents_r_gate
  values: r = 0.064403
  d(r)/dtime = (r_infinity - r) / tau_r
  r_infinity = 1 / (1 + exp((-(V - 10.93)) / 19.7))
  tau_r = 0.001 * (2.98 + 15.59 / (1.037 * exp(0.09 * (V + 30.61)) + 0.369 * exp((-0.12) * (V + 23.84))))
Component rapid_delayed_rectifying_potassium_current
  values: g_K_r_Centre = 0.000797 microS, g_K_r_Periphery = 0.016 microS
  g_K_r = g_K_r_Centre + FCell * (g_K_r_Periphery - g_K_r_Centre)
  i_K_r = g_K_r * P_a * P_i * (V - E_K)
  P_a = 0.6 * P_af + 0.4 * P_as
Component rapid_delayed_rectifying_potassium_current_P_af_gate
  values: P_af = 0.130342
  d(P_af)/dtime = (P_af_infinity - P_af) / tau_P_af
  P_af_infinity = 1 / (1 + exp((-(V + 14.2)) / 10.6))
  tau_P_af = 1 / (37.2 * exp((V - 9) / 15.9) + 0.96 * exp((-(V - 9)) / 22.5))
Component rapid_delayed_rectifying_potassium_current_P_as_gate
  values: P_as = 0.46961
  d(P_as)/dtime = (P_as_infinity - P_as) / tau_P_as
  P_as_infinity = P_af_infinity
  tau_P_as = 1 / (4.2 * exp((V - 9) / 17) + 0.15 * exp((-(V - 9)) / 21.6))
Component rapid_delayed_rectifying_potassium_current_P_i_gate
  values: P_i = 0.879934, tau_P_i = 0.002 second
  d(P_i)/dtime = (P_i_infinity - P_i) / tau_P_i
  P_i_infinity = 1 / (1 + exp((V + 18.6) / 10.1))
Component slow_delayed_rectifying_potassium_current
  values: g_K_s_Centre = 0.000518 microS, g_K_s_Periphery = 0.0104 microS
  g_K_s = g_K_s_Centre + FCell * (g_K_s_Periphery - g_K_s_Centre)
  i_K_s = g_K_s * xs^2 * (V - E_K_s)
Component slow_delayed_rectifying_potassium_current_xs_gate
  values: xs = 0.0822938
  d(xs)/dtime = alpha_xs * (1 - xs) - beta_xs * xs
  alpha_xs = 14 / (1 + exp((-(V - 40)) / 9))
  beta_xs = 1 * exp((-V) / 45)
Component hyperpolarisation_activated_current
  values: g_f_Na_Centre = 0.000548 microS, g_f_Na_Periphery = 0.0069 microS, g_f_K_Centre = 0.000548 microS, g_f_K_Periphery = 0.0069 microS
  g_f_Na = g_f_Na_Centre + FCell * (g_f_Na_Periphery - g_f_Na_Centre)
  i_f_Na = g_f_Na * y * (V - E_Na)
  g_f_K = g_f_K_Centre + FCell * (g_f_K_Periphery - g_f_K_Centre)
  i_f_K = g_f_K * y * (V - E_K)
Component hyperpolarisation_activated_current_y_gate
  values: y = 0.0388929
  d(y)/dtime = alpha_y * (1 - y) - beta_y * y
  alpha_y = 1 * exp((-(V + 78.91)) / 26.62)
  beta_y = 1 * exp((V + 75.13) / 21.25)
Component sodium_background_current
  values: g_b_Na_Centre = 5.8e-05 microS, g_b_Na_Periphery = 0.000189 microS
  g_b_Na = g_b_Na_Centre + FCell * (g_b_Na_Periphery - g_b_Na_Centre)
  i_b_Na = g_b_Na * (V - E_Na)
Component potassium_background_current
  values: g_b_K_Centre = 2.52e-05 microS, g_b_K_Periphery = 8.19e-05 microS
  g_b_K = g_b_K_Centre + FCell * (g_b_K_Periphery - g_b_K_Centre)
  i_b_K = g_b_K * (V - E_K)
Component calcium_background_current
  values: g_b_Ca_Centre = 1.32e-05 microS, g_b_Ca_Periphery = 4.3e-05 microS
  g_b_Ca = g_b_Ca_Centre + FCell * (g_b_Ca_Periphery - g_b_Ca_Centre)
  i_b_Ca = g_b_Ca * (V - E_Ca)
Component sodium_calcium_exchanger
  values: k_NaCa_Centre = 2.7e-06 nanoA, k_NaCa_Periphery = 8.8e-06 nanoA, d_NaCa = 0.0001, gamma_NaCa = 0.5
  k_NaCa = k_NaCa_Centre + FCell * (k_NaCa_Periphery - k_NaCa_Centre)
  i_NaCa = k_NaCa * (Na_i^3 * Ca_o * exp(0.03743 * V * gamma_NaCa) - Na_o^3 * Ca_i * exp(0.0374 * V * (gamma_NaCa - 1))) / (1 + d_NaCa * (Ca_i * Na_o^3 + Ca_o * Na_i^3))
Component sodium_potassium_pump
  values: K_m_Na = 5.64 millimolar, K_m_K = 0.621 millimolar, i_p_max_Centre = 0.0478 nanoA, i_p_max_Periphery = 0.16 nanoA
  i_p_max = i_p_max_Centre + FCell * (i_p_max_Periphery - i_p_max_Centre)
  i_p = i_p_max * (Na_i / (K_m_Na + Na_i))^3 * (K_o / (K_m_K + K_o))^2 * 1.6 / (1.5 + exp((-(V + 60)) / 40))
Component ionic_concentrations
  values: Na_i = 8 millimolar, Na_o = 140 millimolar, Ca_i = 0.0001 millimolar, Ca_o = 2 millimolar, K_i = 140 millimolar, K_o = 5.4 millimolar
Component reversal_and_equilibrium_potentials
  E_Na = R * T / F * ln(Na_o / Na_i)
  E_K = R * T / F * ln(K_o / K_i)
  E_Ca = R * T / (2 * F) * ln(Ca_o / Ca_i)
  E_K_s = R * T / F * ln((K_o + 0.12 * Na_o) / (K_i + 0.12 * Na_i))
Component sustained_inward_current
  values: g_st = 0.00214 microS
  i_st = g_st * d_s * f_s * (V - 18)
Component sustained_inward_current_d_gate
  values: d_s = 0.23
  d(d_s)/dtime = (d_s_infinity - d_s) / tau_d_s
  alpha_d_s = 1000 / (0.15 * exp((-V) / 11) + 0.2 * exp((-V) / 700))
  beta_d_s = 1000 / (16 * exp(V / 8) + 0.2 * exp(V / 50))
  tau_d_s = 1 / (alpha_d_s + beta_d_s)
  d_s_infinity = alpha_d_s / (alpha_d_s + beta_d_s)
Component sustained_inward_current_f_gate
  values: f_s = 0.283
  d(f_s)/dtime = (f_s_infinity - f_s) / tau_f_s
  alpha_f_s = 1000 / (3100 * exp((-V) / 13) + 700 * exp((-V) / 70))
  beta_f_s = 1000 / (16 * exp(V / 8) + 0.2 * exp(V / 50))
  tau_f_s = 1 / (alpha_f_s + beta_f_s)
  f_s_infinity = alpha_f_s / (alpha_f_s + beta_f_s)
Component intracellular_calcium_handling
  values: i_Ca_P_max = 0.24 nanoA, J_Ca_P_max = 9.6e-10 millimole per second, J_Ca_u_max = 9.6e-10 millimole per second, Ca_d = 0.001544 millimolar, Ca_s = 0.05487 millimolar, Ca_u = 6.983 millimolar, Ca_r = 4.909 millimolar, B_d = 0.4 millimolar, B_s = 0.2 millimolar, Vol_c = 8e-12 litre, K_m_b = 0.002 millimolar, K_m_r = 0.001 millimolar, K_m_u = 0.005 millimolar, f_d = 0.1, f_r = 0.3, f_u = 0.06, alpha_ds = 3300 per second, alpha_fR = 6670 per second millimolar, alpha_1 = 0.172 per second, alpha_r = 333.5 per second, alpha_ur = 533.6 per second, beta_fR = 2 per second, f_R = 0.188
  U_d = 1 - B_d / (K_m_b + Ca_d + B_d)
  J_Ca_ds = alpha_ds * Vol_d * (Ca_d - Ca_s)
  i_Ca_P = i_Ca_P_max * Ca_s / (Ca_s + 0.0004)
  J_Ca_r = alpha_r * f_R * Ca_d^2 / (K_m_r^2 + Ca_d^2) * Vol_r * Ca_r
  d(f_R)/dtime = (-alpha_fR) * Ca_d * f_R + beta_fR * (1 - f_R)
  U_s = 1 - B_s / (K_m_b + Ca_s + B_s)
  J_Ca_P = J_Ca_P_max * Ca_s / (Ca_s + 0.0004)
  J_Ca_u = J_Ca_u_max * Ca_s^2 / (K_m_u^2 + Ca_s^2)
  J_Ca_ur = alpha_ur * Vol_u * (Ca_u - Ca_r)
  J_Ca_1 = alpha_1 * Vol_u * Ca_u
  i_Ca = i_Ca_L + i_Ca_T
  d(Ca_d)/dtime = U_d / Vol_d * (J_Ca_ds - 0.95 * i_Ca / (2 * F))
  d(Ca_s)/dtime = U_s / Vol_s * (J_Ca_ds - ((0.05 * i_Ca - 2 * i_NaCa + i_b_Ca) / (2 * F) + J_Ca_u) + J_Ca_r + J_Ca_1)
  d(Ca_u)/dtime = (J_Ca_u - (J_Ca_1 + J_Ca_ur)) / Vol_u
  d(Ca_r)/dtime = (J_Ca_ur - J_Ca_r) / Vol_r
  Vol_u = f_u * Vol_c
  Vol_r = f_r * Vol_c
  Vol_d = f_d * Vol_c
  Vol_s = Vol_c - (Vol_u + Vol_d)